AGAP9 (Homo sapiens): relations recorded in Comparative Toxicogenomics Database

AGAP9 is affected by N(alpha)-methyl-L-tryptophan [PMID 31054353].